UBXN1 (UBX domain protein 1)
Signalling relations curated in SPIKE. Organism: Homo sapiens.

- Upstream: ATR regulates (effect not stated) UBXN1 by phosphorylation. Stokes et al (Comb Lab) [Stokes 2007, PMID 18077418]